Organism: Danio rerio
Source: miRTarBase
Content: experimentally tested microRNA to target interactions; genes are those of the organism named

Repressed targets with strong evidence (5):
- arl6ip5b (ARF like GTPase 6 interacting protein 5b): GFP reporter assay (site ATGTCTATAGACAGAGTCACTGAAGGCACTTT, ATGTCTATAGACAGAGTCACTGAAGGGTCTTT); PMID 16484454
- nanos1 (nanos homolog 1): GFP reporter assay (site GCGUUCACUGUUUGAUUUUGCACUUUUU); PMID 17084698
- ndr1 (nodal-related 1): GFP reporter assay (site ACCCCAAAGGAACUCAACUCUAGCACUUU, ACCCCAAAGGAACUCAACUCUAGGUCUUU(MT)); PMID 17761850
- sdr16c5b (short chain dehydrogenase/reductase family 16C, member 5b): GFP reporter assay (site ATCCAAAACGCACTTCTTACATTCAGCACTTG, ATCCAAAACGGTCTTCTTACATTCAGGTCTTG); PMID 16484454
- tdrd7a (tudor domain containing 7 a): GFP reporter assay; PMID 17084698, 19770025

Tested and not found to be a functional target (2):
- ddx4 (DEAD-box helicase 4): GFP reporter assay; PMID 17084698
- mknk2b (MAPK interacting serine/threonine kinase 2b): GFP reporter assay; PMID 16484454

microRNA: dre-miR-430b-3p
